Organism: Homo sapiens
Source: CORUM
Cell line: human skin fibroblasts
Purification: coimmunoprecipitation; western blot
Reference: PMID 26806620

Subunits (2):
- NGFR (nerve growth factor receptor): Tumor necrosis factor receptor superfamily member 16
- PDE4A (phosphodiesterase 4A): 3',5'-cyclic-AMP phosphodiesterase 4A

Complex: NGFR-PDE4A complex
All PDE4 isoforms co-immunoprecipitate with CD271/NGFR in myofibroblasts hereby enhancing cAMP degradation. The CD271-dependent down-regulation of cAMP results in a decrease in extracellular proteolytic activity. The PDE4/CD271 complex may be important in modulating fibroblast functions (PMID: 26806620).
Synonyms: CD271-PDE4A complex
Functions: 3',5'-cyclic-AMP phosphodiesterase activity; cAMP catabolic process; tumor necrosis factor receptor superfamily binding; regulation of cAMP-mediated signaling
Disease: PDE4 play an important role in psoriasis (PMID: 26806620).
Drugs: Apremilast inhibits apoptosis induced by beta-amyloid, a CD271 ligand, in myofibroblasts (PMID: 26806620). Amlexanox, an anti-inflammatory drug and non-selective PDE4 inhibitor, alleviates oxidative stress and preserves microtubule integrity following seizures (PMID: 38631990).
